A proposed model of action for demonstrating regulatory function of PbrWRKY53 in response to drought stress
A WRKY transcription factor PbrWRKY53 from Pyrus betulaefolia is involved in drought tolerance and AsA accumulation. Yue Liu, et al. Plant Biotechnol J. 2019 Sep;17(9):1770-1787. PMC6686137, F11

A proposed model of action for demonstrating regulatory function of PbrWRKY53 in response to drought stress. The ABA signalling pathway is triggered by drought stress, leading to enhancing the expression levels of PbrWRKY53, which in turn regulates PbrNCED1 through binding to W‐box element in its promoter. Up‐regulation of the PbrWRKY53‐PbrNCED1 module promotes AsA synthesis and ROS scavenging, allowing the drought‐associated damage to be alleviated by maintaining ROS homeostasis and adjustment of stomatal aperture.
